EC 1.1.1.201: 7beta-hydroxysteroid dehydrogenase (NADP+) (BRENDA) (part 1 of 2)
Synonyms: 7beta-HSD, 7beta-HSDH, 7beta-hydroxysteroid dehydrogenase, More, NADP-dependent 7beta-hydroxysteroid dehydrogenase, RUMGNA_02585
MetaCyc pathways: bile acids 7-O epimerization; ursodeoxycholate biosynthesis (bacteria)
KEGG pathways: Steroid hormone biosynthesis

Protein in Collinsella aerofaciens: studied in [Macdonald 1982, Hirano 1982, Liu 2011, Eggert 2014, Wang 2017]; COLAER_02088 (A4ECA9) [Savino 2016]
Natural substrates and products in Collinsella aerofaciens: 3alpha,7beta,12alpha-trihydroxy-5beta-cholanoic acid + NADP+ <=> 3alpha,12alpha-dihydroxy-7-keto-5beta-cholanoic acid + NADPH (partially reversible, poor substrate) [Macdonald 1982]; 3alpha,7beta,12alpha-trihydroxy-5beta-cholanoic acid + NADP+ <=> 3alpha,12alpha-dihydroxy-7-keto-5beta-cholanoic acid + NADPH (ursocholic acid) [Macdonald 1982]; 3alpha,7beta-dihydroxy-5beta-cholanoic acid + NADP+ <=> 3alpha-hydroxy-7-oxo-5beta-cholanoic acid + NADPH (ursodeoxycholic acid) [Macdonald 1982]; 3alpha,7beta-dihydroxy-5beta-cholanoic acid + NADP+ <=> 3alpha-hydroxy-7-oxo-5beta-cholanoic acid + NADPH (partially reversible) [Macdonald 1982]; 3alpha,7beta-dihydroxy-5beta-cholanoyl taurine + NADP+ <=> 3alpha-hydroxy-7-keto-5beta-cholanoyl taurine + NADPH (partially reversible, poore substrate) [Macdonald 1982]; 3alpha,7beta-dihydroxy-5beta-cholanoic acid + NADP+ -> 3alpha-hydroxy-7-oxo-5beta-cholanoic acid + NADPH (ursodeoxycholic acid) [Hirano 1982]; 3alpha,7beta-dihydroxy-5beta-cholanoic acid + NADP+ -> 3alpha-hydroxy-7-oxo-5beta-cholanoic acid + NADPH (only active on free and conjugated bile salts) [Hirano 1982]; 3alpha,7beta-dihydroxy-5beta-cholanoyl glycine + NADP+ -> 3alpha-hydroxy-7-keto-5beta-cholanoyl glycine + NADPH [Hirano 1982]; 3alpha,7beta-dihydroxy-5beta-cholanoyl taurine + NADP+ -> 3alpha-hydroxy-7-keto-5beta-cholanoyl taurine + NADPH [Hirano 1982]; chenodeoxycholic acid + NADPH + H+ -> ursodeoxycholic acid + NADP+ [Eggert 2014]; lithocholic acid + NADPH + H+ -> ursodeoxycholic acid + NADP+ [Eggert 2014]; 7beta-hydroxysteroid + NADP+ <=> 7-oxosteroid + NADPH + H+ [Savino 2016]; ursodeoxycholic acid + NADP+ <=> 7-oxo-lithocholic acid + NADPH + H+ [Savino 2016]
Substrates and products in Collinsella aerofaciens: 7-ketolithocholic acid + NADPH + H+ <=> ursodeoxycholic acid + NADP+ (product: only product, 90% conversion, 71% yield) [Liu 2011]; dehydrocholic acid + NADPH + H+ -> ? + NADP+ + H+ [Liu 2011]; ursodeoxycholic acid + NADP+ <=> 7-ketolithocholic acid + NADPH + H+ [Liu 2011]; 7,12-dioxo-ursodeoxycholic acid + NADPH + H+ -> 12-oxo-ursodeoxycholic acid + NADP+ [Eggert 2014]; dehydrocholic acid + NADPH + H+ -> 12-oxo-ursodeoxycholic acid + NADP+ [Eggert 2014]; lithocholic acid + NADPH + H+ -> ursodeoxycholic acid + NADP+ (presence of both 7alpha-HSDH (EC 1.1.1.159) and 7beta-HSDH in one organism allows epimerization by a single bacterium) [Eggert 2014]; 3alpha,7beta-dihydroxy-5beta-cholan-24-oic acid + NADP+ <=> 7-oxo-lithocholic acid + NADPH + H+ (i.e. ursodeoxycholic acid, exclusive specificity for the hydroxyl group in beta configuration at the C-7 position) [Savino 2016]; 7beta-hydroxysteroid + NADP+ <=> 7-oxosteroid + NADPH + H+ (stereoselective with 7-beta-hydroxysteroids) [Savino 2016]; no activity with chenodeoxycholic acid, i.e. 3alpha,7alpha-dihydroxy-5beta-cholan-24-oic acid [Savino 2016]
Cofactors in Collinsella aerofaciens: NADP+ (no activity with NAD+) [Macdonald 1982, Hirano 1982]; NADP+ (NADP+-dependent) [Eggert 2014]; NADP+ (binding site structure analysis) [Savino 2016]; NADPH [Savino 2016]; NADP+ (dependent on) [Wang 2017]; NADPH (dependent on) [Wang 2017]
KM in Collinsella aerofaciens: 0.108 mM for 3alpha,7beta-dihydroxy-5beta-cholanoic acid [Hirano 1982]; 0.4 mM for NADP+ [Hirano 1982]; 0.909 mM for 3alpha,7beta-dihydroxy-5beta-cholanoyl glycine [Hirano 1982]; 1.639 mM for 3alpha,7beta-dihydroxy-5beta-cholanoyl taurine [Hirano 1982]; 0.0045 mM for NADPH (pH 8.0, 25°C) [Liu 2011]; 0.0052 mM for 7-ketolithocholic acid (pH 8.0, 25°C) [Liu 2011]; 0.0053 mM for NADP+ (pH 8.0, 25°C) [Liu 2011]; 0.0062 mM for Ursodeoxycholic acid (pH 8.0, 25°C) [Liu 2011]; 0.0092 mM for Dehydrocholic acid (pH 8.0, 25°C) [Liu 2011]
kcat in Collinsella aerofaciens: 14.6 s-1 for Dehydrocholic acid (pH 8.0, 25°C) [Liu 2011]; 15.7 s-1 for NADP+ (pH 8.0, 25°C) [Liu 2011]; 15.8 s-1 for 7-ketolithocholic acid (pH 8.0, 25°C) [Liu 2011]; 17.2 s-1 for NADPH (pH 8.0, 25°C) [Liu 2011]; 19.6 s-1 for Ursodeoxycholic acid (pH 8.0, 25°C) [Liu 2011]
Specific activity in Collinsella aerofaciens: 0.1 µmol/min/mg (crude cell extract) [Hirano 1982]; 0.17 µmol/min/mg [Hirano 1982]
Function in Collinsella aerofaciens: crystal structure analysis reveals a loop gating active site accessibility, the bases of the specificity for NADP+, and the general architecture of the steroid binding site. Conserved residues Ser143 and Tyr156 of 7beta-HSDH are homologous with and structurally superimpose to Ser146 and Tyr159 of 7alpha-HSDH [Savino 2016]
Source tissue in Collinsella aerofaciens: cell culture [Macdonald 1982, Hirano 1982]
Variants in Collinsella aerofaciens: development and evaluation of a selected multi-step reaction system for the synthesis of ursodeoxycholic acid, separation of each step by isolation of the intermediates using ultrafiltration membranes, overview [Eggert 2014]
Subunits in Collinsella aerofaciens: dimer (2 * 30000, SDS-PAGE) [Liu 2011]; homodimer (a dimer of identical subunits arranged with C2 symmetry) [Savino 2016]; crystal structure analysis reveals a loop gating active site accessibility, the bases of the specificity for NADP+, and the general architecture of the steroid binding site [Savino 2016]
Molecular weight in Collinsella aerofaciens: 45000 Da (gel filtration) [Hirano 1982]; 30000 Da (2 * 30000, SDS-PAGE) [Liu 2011]; 56100 Da (gel filtration) [Liu 2011]
pH optimum in Collinsella aerofaciens: 9.8-10.3 [Macdonald 1982]; 9.1-11 [Hirano 1982]
Thermal stability in Collinsella aerofaciens: 40 °C (complete inactivation within 400 min) [Liu 2011]; 50 °C (complete inactivation within 5 min) [Liu 2011]
Storage in Collinsella aerofaciens: -20°C, 50 mM potassium phosphate, pH 8.0, stable for at least 3 months with several times of freezing and thawing [Liu 2011]
Crystal structure in Collinsella aerofaciens: purified His-tagged enzyme complexed with NADP+, mixing of 10-15 mg/ml protein in 20% v/v glycerol, 20 mM potassium phosphate, pH 7.0, and 5 mM NADP+, with1 M sodium formate, 100 mM sodium acetate, pH 4.6, at room temperature, 3-4days, X-ray diffraction structure determination and analysis at 1.6 A resolution, modelling, molecular replacement using the the apoform structure of 7alpha-HSDH from Escherichia coli as search model, PDB ID 1AHH [Savino 2016]; enzyme bound to NADP+, sitting drop vapor diffusion method, using 0.1 M sodium malonate pH 7.0, 12% (w/v) polyethylene glycol 3350 [Wang 2017]
Cloning in Collinsella aerofaciens: expression in Escherichia coli [Liu 2011]; recombinant expression of N-terminally His6-tagged enzyme in Escherichia coli strain BL21(DE3) [Savino 2016]; expressed in Escherichia coli BL21(DE3) cells [Wang 2017]
Purification in Collinsella aerofaciens: to homogeneity, chromatography techniques [Hirano 1982]; recombinant N-terminally His6-tagged enzyme from Escherichia coli strain BL21(DE3) by nickel affinity chromatography, ultrafiltration, and gel filtration [Savino 2016]; HisTrap column chromatography, Mono Q column chromatography, Mono S column chromatography and Superdex 75 gel filtration [Wang 2017]
Application in Collinsella aerofaciens: synthesis (the enzyme is useful in production of ursodeoxycholic acid, a secondary bile acid, which is used as a drug for the treatment of various liver diseases) [Eggert 2014]
Names used in Collinsella aerofaciens: 7beta-HSDH [Liu 2011, Eggert 2014, Savino 2016, Wang 2017]; 7beta-hydroxysteroid dehydrogenase [Eggert 2014, Savino 2016]

Protein in [Ruminococcus] torques: studied in [Zhang 2019, Zheng 2017]
Substrates and products in [Ruminococcus] torques: 7-oxo-lithocholic acid + NADPH + H+ -> ursodeoxycholic acid + NADP+ (after a first reaction step with EC 1.1.1.159, 7alpha-hydroxysteroid dehydrogenase, from chenodeoxycholic acid) [Zhang 2019]; 7-oxo-lithocholic acid + NADPH + H+ -> ursodeoxycholic acid + NADP+ [Zheng 2017]
Cofactors in [Ruminococcus] torques: NADP+ [Zhang 2019, Zheng 2017]
KM in [Ruminococcus] torques: 0.0078 mM for NADPH (wild type enzyme, at pH 8.0 and 30°C) [Zheng 2017]; 0.021 mM for 7-oxo-lithocholic acid (mutant enzyme I28V/V38A/I76V/V207M, at pH 8.0 and 30°C) [Zheng 2017]; 0.023 mM for 7-oxo-lithocholic acid (wild type enzyme, at pH 8.0 and 30°C) [Zheng 2017]; 0.023 mM for 7-oxo-lithocholic acid (mutant enzyme N240I, at pH 8.0 and 30°C) [Zheng 2017]; 0.028 mM for 7-oxo-lithocholic acid (mutant enzyme I112V/N240D, at pH 8.0 and 30°C) [Zheng 2017]; 0.031 mM for 7-oxo-lithocholic acid (mutant enzyme T189V, at pH 8.0 and 30°C) [Zheng 2017]; 0.034 mM for 7-oxo-lithocholic acid (mutant enzyme G57S/I163V/V207M, at pH 8.0 and 30°C) [Zheng 2017]; 0.035 mM for 7-oxo-lithocholic acid (mutant enzyme V207M, at pH 8.0 and 30°C) [Zheng 2017]; 0.04 mM for 7-oxo-lithocholic acid (mutant enzyme T189V/V207M, at pH 8.0 and 30°C) [Zheng 2017]; 0.047 mM for NADPH (mutant enzyme T189V/V207M, at pH 8.0 and 30°C) [Zheng 2017]; 0.057 mM for 7-oxo-lithocholic acid (mutant enzyme K44E/T189I, at pH 8.0 and 30°C) [Zheng 2017]; 0.19 mM for 7-oxo-lithocholic acid (mutant enzyme I112V/T189I/N240D, at pH 8.0 and 30°C) [Zheng 2017]
kcat in [Ruminococcus] torques: 3.3 s-1 for 7-oxo-lithocholic acid (mutant enzyme I112V/T189I/N240D, at pH 8.0 and 30°C) [Zheng 2017]; 4.2 s-1 for 7-oxo-lithocholic acid (wild type enzyme, at pH 8.0 and 30°C) [Zheng 2017]; 4.3 s-1 for NADPH (wild type enzyme, at pH 8.0 and 30°C) [Zheng 2017]; 7.8 s-1 for 7-oxo-lithocholic acid (mutant enzyme K44E/T189I, at pH 8.0 and 30°C) [Zheng 2017]; 13.4 s-1 for 7-oxo-lithocholic acid (mutant enzyme N240I, at pH 8.0 and 30°C) [Zheng 2017]; 17.3 s-1 for 7-oxo-lithocholic acid (mutant enzyme V207M, at pH 8.0 and 30°C) [Zheng 2017]; 17.5 s-1 for 7-oxo-lithocholic acid (mutant enzyme I28V/V38A/I76V/V207M, at pH 8.0 and 30°C) [Zheng 2017]; 20.1 s-1 for 7-oxo-lithocholic acid (mutant enzyme T189V, at pH 8.0 and 30°C) [Zheng 2017]; 21.4 s-1 for 7-oxo-lithocholic acid (mutant enzyme I112V/N240D, at pH 8.0 and 30°C) [Zheng 2017]; 23 s-1 for 7-oxo-lithocholic acid (mutant enzyme T189V/V207M, at pH 8.0 and 30°C) [Zheng 2017]; 25.1 s-1 for NADPH (mutant enzyme T189V/V207M, at pH 8.0 and 30°C) [Zheng 2017]; 31 s-1 for 7-oxo-lithocholic acid (mutant enzyme G57S/I163V/V207M, at pH 8.0 and 30°C) [Zheng 2017]
kcat/KM in [Ruminococcus] torques: 17 mM-1 s-1 for 7-oxo-lithocholic acid (mutant enzyme I112V/T189I/N240D, at pH 8.0 and 30°C) [Zheng 2017]; 140 mM-1 s-1 for 7-oxo-lithocholic acid (mutant enzyme K44E/T189I, at pH 8.0 and 30°C) [Zheng 2017]; 180 mM-1 s-1 for 7-oxo-lithocholic acid (wild type enzyme, at pH 8.0 and 30°C) [Zheng 2017]; 480 mM-1 s-1 for 7-oxo-lithocholic acid (mutant enzyme V207M, at pH 8.0 and 30°C) [Zheng 2017]; 530 mM-1 s-1 for NADPH (mutant enzyme T189V/V207M, at pH 8.0 and 30°C) [Zheng 2017]; 550 mM-1 s-1 for NADPH (wild type enzyme, at pH 8.0 and 30°C) [Zheng 2017]; 580 mM-1 s-1 for 7-oxo-lithocholic acid (mutant enzyme N240I, at pH 8.0 and 30°C) [Zheng 2017]; 580 mM-1 s-1 for 7-oxo-lithocholic acid (mutant enzyme T189V/V207M, at pH 8.0 and 30°C) [Zheng 2017]; 640 mM-1 s-1 for 7-oxo-lithocholic acid (mutant enzyme T189V, at pH 8.0 and 30°C) [Zheng 2017]; 760 mM-1 s-1 for 7-oxo-lithocholic acid (mutant enzyme I112V/N240D, at pH 8.0 and 30°C) [Zheng 2017]; 830 mM-1 s-1 for 7-oxo-lithocholic acid (mutant enzyme I28V/V38A/I76V/V207M, at pH 8.0 and 30°C) [Zheng 2017]; 910 mM-1 s-1 for 7-oxo-lithocholic acid (mutant enzyme G57S/I163V/V207M, at pH 8.0 and 30°C) [Zheng 2017]
Variants in [Ruminococcus] torques: G57S/I163V/V207M (the mutant shows increased catalytic efficiency compared to the wild type enzyme) [Zheng 2017]; I112V/N240D (the mutant shows increased catalytic efficiency compared to the wild type enzyme) [Zheng 2017]; I112V/T189I/N240D (the mutant shows strongly decreased catalytic efficiency compared to the wild type enzyme) [Zheng 2017]; I28V/V38A/I76V/V207M (the mutant shows increased catalytic efficiency compared to the wild type enzyme) [Zheng 2017]; K44E/T189I (the mutant shows decreased catalytic efficiency compared to the wild type enzyme) [Zheng 2017]; N240I (the mutant shows increased catalytic efficiency compared to the wild type enzyme) [Zheng 2017]; T189V (the mutant shows increased catalytic efficiency compared to the wild type enzyme) [Zheng 2017]; T189V/V207M (the mutant shows increased catalytic efficiency compared to the wild type enzyme) [Zheng 2017]; V207M (the mutant shows increased catalytic efficiency compared to the wild type enzyme) [Zheng 2017]
Subunits in [Ruminococcus] torques: x * 30000, SDS-PAGE [Zhang 2019]
pH optimum in [Ruminococcus] torques: 6.5 [Zheng 2017]
Thermal stability in [Ruminococcus] torques: 43 °C (melting temperature) [Zheng 2017]
Cloning in [Ruminococcus] torques: expressed in Escherichia coli BL21(DE3) cells [Zhang 2019, Zheng 2017]
Purification in [Ruminococcus] torques: GST-Sefinose affinity column chromatography [Zhang 2019]
Names used in [Ruminococcus] torques: 7beta-HSDH [Zhang 2019, Zheng 2017]

Protein in Blautia producta: studied in [Hirano 1982, Edenharder 1989a]
Natural substrates and products in Blautia producta: 3alpha,7beta-dihydroxy-5beta-cholanoic acid + NADP+ -> 3alpha-hydroxy-7-oxo-5beta-cholanoic acid + NADPH (ursodeoxycholic acid) [Hirano 1982, Edenharder 1989a]; 3alpha,7beta-dihydroxy-5beta-cholanoic acid + NADP+ -> 3alpha-hydroxy-7-oxo-5beta-cholanoic acid + NADPH (only active on free and conjugated bile salts) [Hirano 1982]; 3alpha,7beta-dihydroxy-5beta-cholanoyl glycine + NADP+ -> 3alpha-hydroxy-7-keto-5beta-cholanoyl glycine + NADPH [Hirano 1982]; 3alpha,7beta-dihydroxy-5beta-cholanoyl taurine + NADP+ -> 3alpha-hydroxy-7-keto-5beta-cholanoyl taurine + NADPH [Hirano 1982]; 3,7,12-triketo-5beta-cholanoic acid + NADPH -> 7beta-hydroxy-3,12-diketo-5beta-cholanoic acid + NADP+ [Edenharder 1989a]; 3,7,12-triketo-5beta-cholanoyl taurine + NADPH -> 7beta-hydroxy-3,12-diketo-5beta-cholanoyl taurine + NADP+ [Edenharder 1989a]; 3,7-diketo-5beta-cholanoic acid + NADPH -> 7beta-hydroxy-3-keto-5beta-cholanoic acid + NADP+ [Edenharder 1989a]; 3alpha,12alpha-dihydroxy-7-keto-5beta-cholanoic acid + NADPH -> 3alpha,7beta,12alpha-trihydroxy-5beta-cholanoic acid + NADP+ [Edenharder 1989a]; 3alpha-hydroxy-7,12-diketo-5beta-cholanoic acid + NADPH -> 3alpha,7beta-dihydroxy-12-keto-5beta-cholanoic acid + NADP+ [Edenharder 1989a]; 7,12-diketo-5beta-cholanoic acid + NADPH -> 7beta-hydroxy-12-keto-5beta-cholanoic acid + NADP+ [Edenharder 1989a]
Substrates and products in Blautia producta: 3,12-diketocholanoic acid + NADP+ <=> ? [Edenharder 1989a]
Cofactors in Blautia producta: NADP+ (no activity with NAD+) [Hirano 1982, Edenharder 1989a]
Inhibitors (-) in Blautia producta: iodoacetate (complete inhibition at 0.05 mM) [Hirano 1982]; p-chloromercuribenzoic acid (complete inhibition at 0.001 mM) [Hirano 1982]
KM in Blautia producta: 0.022 mM for 3alpha,7beta-dihydroxy-5beta-cholanoic acid [Hirano 1982]; 0.1 mM for NADP+ [Hirano 1982]; 0.238 mM for 3alpha,7beta-dihydroxy-5beta-cholanoyl glycine [Hirano 1982]; 0.286 mM for 3alpha,7beta-dihydroxy-5beta-cholanoyl taurine [Hirano 1982]; 0.055 mM for 3alpha-hydroxy-7-keto-5beta-cholanoic acid [Edenharder 1989a]; 0.07 mM for 3,12-diketocholanoic acid [Edenharder 1989a]; 0.087 mM for 3,7-Diketo-5beta-cholanoic acid [Edenharder 1989a]; 0.123 mM for 3,7,12-Triketo-5beta-cholanoic acid [Edenharder 1989a]; 0.124 mM for 3alpha-Hydroxy-7,12-diketo-5beta-cholanoic acid [Edenharder 1989a]; 0.142 mM for 3alpha,12alpha-dihydroxy-7-keto-5beta-cholanoic acid [Edenharder 1989a]; 0.145 mM for 3,7,12-triketo-5beta-cholanoyl taurine [Edenharder 1989a]
Specific activity in Blautia producta: 1.06 µmol/min/mg [Hirano 1982]
Localisation in Blautia producta: intracellular [Edenharder 1989a]; membrane [Edenharder 1989a]
Source tissue in Blautia producta: cell culture [Hirano 1982, Edenharder 1989a]
Molecular weight in Blautia producta: 53000 Da (gel filtration) [Hirano 1982]; 82000 Da (gel filtration) [Edenharder 1989a]
pH optimum in Blautia producta: 9.5-10.5 [Hirano 1982]; 10 [Edenharder 1989a]
Thermal stability in Blautia producta: 40 °C (50% loss of activity within 30 min) [Hirano 1982]; 50 °C (90% loss of activity within 3 min) [Hirano 1982]; 20 °C (50% loss of activity within 60 min) [Edenharder 1989a]
Stability in Blautia producta: presence of reducing agents protects against thermal denaturation [Edenharder 1989a]
Purification in Blautia producta: to homogeneity, chromatography techniques [Hirano 1982]

Protein in [Ruminococcus] gnavus: RUMGNA_02585 (A7B4V1) (isolated from human feces) [Lee 2013]
Natural substrates and products in [Ruminococcus] gnavus: 3alpha-hydroxy-7-oxo-5beta-cholan-24-oic acid + NADPH + H+ <=> 3alpha,7beta-dihydroxy-5beta-cholan-24-oic acid + NADP+ (i.e. 7-oxo-lithocholic acid; product: i.e. ursodeoxycholic acid) [Lee 2013]; in vivo, the forward reaction that produces ursodeoxycholic acid from 7-oxo-lithocholic acid is observed to have a growth-dependent conversion rate of 90-100% after culture in anaerobic medium broth containing 1 mM 7-oxo-lithocholic acid, while the reverse reaction is undetectable. The purified 7beta-HSDH shows a kcat/Km value that is about 55fold higher for the forward reaction than for the reverse reaction, indicating that the enzyme favors the UDCA producing reaction [Lee 2013]
Substrates and products in [Ruminococcus] gnavus: 3alpha-hydroxy-7-oxo-5beta-cholan-24-oic acid + NADPH + H+ <=> 3alpha,7beta-dihydroxy-5beta-cholan-24-oic acid + NADP+ (i.e 7-oxo-lithocholic acid, the forward reaction is preferred, formation of ursodeoxycholic acid; product: i.e. ursodeoxycholic acid) [Lee 2013]
Cofactors in [Ruminococcus] gnavus: the enzyme shows specificity toward NADPH/NADP+ against NADH/NAD+ [Lee 2013]; NADP+ [Lee 2013]; NADPH [Lee 2013]
KM in [Ruminococcus] gnavus: 0.0388 mM for 3alpha-hydroxy-7-oxo-5beta-cholan-24-oic acid (pH 6.0, 37°C, recombinant enzyme) [Lee 2013]; 0.974 mM for 3alpha,7beta-dihydroxy-5beta-cholan-24-oic acid (pH 10.0, 37°C, recombinant enzyme) [Lee 2013]
Function in [Ruminococcus] gnavus: physiological function (the 7beta-hydroxysteroid dehydrogenase from Ruminococcus gnavus strain N53 (ATCC 29149) contributes to ursodeoxycholic acid formation in the human colon) [Lee 2013]
Source tissue in [Ruminococcus] gnavus: strain N53 converts 7-oxo-lithocholic acid to ursodeoxycholic acid, and the conversion rates peaks during stationary phase, suggesting that the reductive conversion reaction is growth-dependent. In contrast, when strain N53 is cultured in the presence of ursodeoxycholic acid, 7-oxo-lithocholic acid is not detected [Lee 2013]
pH optimum in [Ruminococcus] gnavus: 6 (assay at, ursodeoxycholic acid formation) [Lee 2013]; 10 (assay at, 7-oxo-lithocholic acid formation) [Lee 2013]
pH range in [Ruminococcus] gnavus: 5-11.5 (activity range) [Lee 2013]
Temperature optimum in [Ruminococcus] gnavus: 37 °C (assay at) [Lee 2013]
Thermal stability in [Ruminococcus] gnavus: 20-60 °C (purified recombinant His-tagged enzyme, in 100 mM MES, pH 6.0, 30 min, reductive reaction, loss of 50% activity at 50°C, and inactivation at 60°C) [Lee 2013]
Cloning in [Ruminococcus] gnavus: gene RUMGNA_02585, DNA and amino acid sequence determination and analysis, recombinant expression of N-terminally His6-tagged enzyme in Escherichia coli strain JM109 [Lee 2013]
Purification in [Ruminococcus] gnavus: recombinant His6-tagged enzyme from Escherichia coli strain JM109 by nickel affinity chromatography, dialysis, and ultrafiltration [Lee 2013]
Names used in [Ruminococcus] gnavus: 7beta-HSDH [Lee 2013]; 7beta-hydroxysteroid dehydrogenase [Lee 2013]; RUMGNA_02585 [Lee 2013]

Protein in Oryctolagus cuniculus: studied in [Shiotsuki 2004]
Natural substrates and products in Oryctolagus cuniculus: 7beta-hydroxycholesterol + NADP+ -> 7-oxocholesterol + NADPH [Shiotsuki 2004]
Substrates and products in Oryctolagus cuniculus: 5-cholesten-3beta,7beta-diol + NADP+ -> 5-cholesten-3beta-ol-7-one + NADPH (i.e. 7beta-hydroxycholesterol) [Shiotsuki 2004]; corticosterone + NADP+ -> 21-hydroxy-pregn-4-ene-3,11,20-trione + NADPH (oxidation at C-11) [Shiotsuki 2004]; cortisone + NADP+ -> ? + NADPH (oxidation at C-11) [Shiotsuki 2004]; enzyme might also show 11beta-hydroxysteroid dehydrogenase activity, no activity with cholesterol, 7alpha-hydroxycholesterol, 25-hydroxycholesterol, pregnenolone, dehydroepiandrosterone, chenodoxycolic acid, and ursodeoxycholic acid [Shiotsuki 2004]
Cofactors in Oryctolagus cuniculus: NADP+ (beta-form is preferred) [Shiotsuki 2004]
Specific activity in Oryctolagus cuniculus: 0.276 µmol/min/mg (purified enzyme) [Shiotsuki 2004]
Localisation in Oryctolagus cuniculus: microsome [Shiotsuki 2004]
Source tissue in Oryctolagus cuniculus: liver [Shiotsuki 2004]
Subunits in Oryctolagus cuniculus: x * 34000, SDS-PAGE [Shiotsuki 2004]
Molecular weight in Oryctolagus cuniculus: 34000 Da (x * 34000, SDS-PAGE) [Shiotsuki 2004]
pH optimum in Oryctolagus cuniculus: 7.7 (potassium buffer) [Shiotsuki 2004]; 11 (glycine-NaOH buffer) [Shiotsuki 2004]
Temperature optimum in Oryctolagus cuniculus: 37 °C (assay at) [Shiotsuki 2004]
Purification in Oryctolagus cuniculus: native enzyme from liver microsomes 300fold by ion exchange, hydroxylapatite, 2',5'-ADP affinity [Shiotsuki 2004]
Names used in Oryctolagus cuniculus: 7beta-HSD [Shiotsuki 2004]; 7beta-hydroxysteroid dehydrogenase [Shiotsuki 2004]; enzyme might belong to the rabbit type I 11beta-HSD enzyme family [Shiotsuki 2004]

Protein in Clostridium sardiniense: studied in [MacDonald 1981, Eggert 2014]
Natural substrates and products in Clostridium sardiniense: 3alpha,7beta-dihydroxy-5beta-cholanoic acid + NADP+ -> 3alpha-hydroxy-7-oxo-5beta-cholanoic acid + NADPH (ursodeoxycholic acid) [MacDonald 1981]; chenodeoxycholic acid + NADPH + H+ -> ursodeoxycholic acid + NADP+ [Eggert 2014]; lithocholic acid + NADPH + H+ -> ursodeoxycholic acid + NADP+ (presence of both 7alpha-HSDH (EC 1.1.1.159) and 7beta-HSDH in one organism allows epimerization by a single bacterium) [Eggert 2014]
Substrates and products in Clostridium sardiniense: 7,12-dioxo-ursodeoxycholic acid + NADPH + H+ -> 12-oxo-ursodeoxycholic acid + NADP+ [Eggert 2014]; dehydrocholic acid + NADPH + H+ -> 12-oxo-ursodeoxycholic acid + NADP+ [Eggert 2014]; lithocholic acid + NADPH + H+ -> ursodeoxycholic acid + NADP+ [Eggert 2014]
Cofactors in Clostridium sardiniense: NADP+ [MacDonald 1981]; NADP+ (NADP+-dependent) [Eggert 2014]
KM in Clostridium sardiniense: 0.009 mM for 3alpha,7beta-dihydroxy-5beta-cholanoic acid [MacDonald 1981]; 0.072 mM for NADP+ [MacDonald 1981]
Source tissue in Clostridium sardiniense: cell culture (bile salt induction of enzymes synthesis) [MacDonald 1981]
Variants in Clostridium sardiniense: development and evaluation of a selected multi-step reaction system for the synthesis of ursodeoxycholic acid, separation of each step by isolation of the intermediates using ultrafiltration membranes, overview [Eggert 2014]
pH optimum in Clostridium sardiniense: 9.5 [MacDonald 1981]
Application in Clostridium sardiniense: synthesis (the enzyme is useful in production of ursodeoxycholic acid, a secondary bile acid, which is used as a drug for the treatment of various liver diseases) [Eggert 2014]
Names used in Clostridium sardiniense: 7beta-HSDH [Eggert 2014]; 7beta-hydroxysteroid dehydrogenase [Eggert 2014]

Protein in Fusarium equiseti: studied in [Eggert 2014]
Natural substrates and products in Fusarium equiseti: chenodeoxycholic acid + NADPH + H+ -> ursodeoxycholic acid + NADP+ [Eggert 2014]; lithocholic acid + NADPH + H+ -> ursodeoxycholic acid + NADP+ [Eggert 2014]
Substrates and products in Fusarium equiseti: 7,12-dioxo-ursodeoxycholic acid + NADPH + H+ -> 12-oxo-ursodeoxycholic acid + NADP+ [Eggert 2014]; dehydrocholic acid + NADPH + H+ -> 12-oxo-ursodeoxycholic acid + NADP+ [Eggert 2014]; lithocholic acid + NADPH + H+ -> ursodeoxycholic acid + NADP+ (presence of both 7alpha-HSDH (EC 1.1.1.159) and 7beta-HSDH in one organism allows epimerization by a single bacterium) [Eggert 2014]
Cofactors in Fusarium equiseti: NADP+ (NADP+-dependent) [Eggert 2014]
Variants in Fusarium equiseti: development and evaluation of a selected multi-step reaction system for the synthesis of ursodeoxycholic acid, separation of each step by isolation of the intermediates using ultrafiltration membranes, overview [Eggert 2014]
Application in Fusarium equiseti: synthesis (the enzyme is useful in production of ursodeoxycholic acid, a secondary bile acid, which is used as a drug for the treatment of various liver diseases) [Eggert 2014]
Names used in Fusarium equiseti: 7beta-HSDH [Eggert 2014]; 7beta-hydroxysteroid dehydrogenase [Eggert 2014]; RUMGNA_02585 [Eggert 2014]

Protein in Paeniclostridium sordellii: studied in [Eggert 2014]
Natural substrates and products in Paeniclostridium sordellii: chenodeoxycholic acid + NADPH + H+ -> ursodeoxycholic acid + NADP+ [Eggert 2014]; lithocholic acid + NADPH + H+ -> ursodeoxycholic acid + NADP+ [Eggert 2014]
Substrates and products in Paeniclostridium sordellii: 7,12-dioxo-ursodeoxycholic acid + NADPH + H+ -> 12-oxo-ursodeoxycholic acid + NADP+ [Eggert 2014]; dehydrocholic acid + NADPH + H+ -> 12-oxo-ursodeoxycholic acid + NADP+ [Eggert 2014]; lithocholic acid + NADPH + H+ -> ursodeoxycholic acid + NADP+ (presence of both 7alpha-HSDH (EC 1.1.1.159) and 7beta-HSDH in one organism allows epimerization by a single bacterium) [Eggert 2014]
Cofactors in Paeniclostridium sordellii: NADP+ (NADP+-dependent) [Eggert 2014]
Specific activity in Paeniclostridium sordellii: 350 µmol/min/mg (pH and temperature not specified in the publication) [Eggert 2014]
Variants in Paeniclostridium sordellii: development and evaluation of a selected multi-step reaction system for the synthesis of ursodeoxycholic acid, separation of each step by isolation of the intermediates using ultrafiltration membranes, overview [Eggert 2014]
Application in Paeniclostridium sordellii: synthesis (the enzyme is useful in production of ursodeoxycholic acid, a secondary bile acid, which is used as a drug for the treatment of various liver diseases) [Eggert 2014]
Names used in Paeniclostridium sordellii: 7beta-HSDH [Eggert 2014]; 7beta-hydroxysteroid dehydrogenase [Eggert 2014]

Protein in [Clostridium] scindens: formerly Eubacterium sp. [Eggert 2014]
Natural substrates and products in [Clostridium] scindens: chenodeoxycholic acid + NADPH + H+ -> ursodeoxycholic acid + NADP+ [Eggert 2014]; lithocholic acid + NADPH + H+ -> ursodeoxycholic acid + NADP+ [Eggert 2014]
Substrates and products in [Clostridium] scindens: 7,12-dioxo-ursodeoxycholic acid + NADPH + H+ -> 12-oxo-ursodeoxycholic acid + NADP+ [Eggert 2014]; dehydrocholic acid + NADPH + H+ -> 12-oxo-ursodeoxycholic acid + NADP+ [Eggert 2014]; lithocholic acid + NADPH + H+ -> ursodeoxycholic acid + NADP+ (presence of both 7alpha-HSDH (EC 1.1.1.159) and 7beta-HSDH in one organism allows epimerization by a single bacterium) [Eggert 2014]
Cofactors in [Clostridium] scindens: NADP+ (NADP+-dependent) [Eggert 2014]
Specific activity in [Clostridium] scindens: 350 µmol/min/mg (pH and temperature not specified in the publication) [Eggert 2014]
Variants in [Clostridium] scindens: development and evaluation of a selected multi-step reaction system for the synthesis of ursodeoxycholic acid, separation of each step by isolation of the intermediates using ultrafiltration membranes, overview [Eggert 2014]
Application in [Clostridium] scindens: synthesis (the enzyme is useful in production of ursodeoxycholic acid, a secondary bile acid, which is used as a drug for the treatment of various liver diseases) [Eggert 2014]
Names used in [Clostridium] scindens: 7beta-HSDH [Eggert 2014]; 7beta-hydroxysteroid dehydrogenase [Eggert 2014]

References:
[MacDonald 1981] MacDonald, I.A.; Roach, P.D. Bile induction of 7alpha- and 7beta-hydroxysteroid dehydrogenases in Clostridium absonum (1981), Biochim. Biophys. Acta, 665, 262-269.
[Macdonald 1982] Macdonald, I.A.; Rochon, Y.P.; Hutchinson, D.M.; Holdeman, L.V. Formation of ursodeoxycholic acid from chenodeoxycholic acid by a 7beta-hydroxysteroid dehydrogenase-elaborating Eubacterium aerofaciens strain cocultured with 7alpha-hydroxysteroid dehydrogenase-elaborating organisms (1982), Appl. Environ. Microbiol., 44, 1187-1195.
[Hirano 1982] Hirano, S.; Masuda, N. Characterization of NADP-dependent 7beta-hydroxysteroid dehydrogenases from Peptostreptococcus productus and Eubacterium aerofaciens (1982), Appl. Environ. Microbiol., 43, 1057-1063.
[Edenharder 1989a] Edenharder, R.; Pfutzner, A.; Hammann, R. Characterization of NAD-dependent 3alpha- and 3beta-hydroxysteroid dehydrogenase and of NADP-dependent 7beta-hydroxysteroid dehydrogenase from Peptostreptococcus productus (1989), Biochim. Biophys. Acta, 1004, 230-238.
[Shiotsuki 2004] Shiotsuki, H.; Maeda, Y.; Chijiiwa, K. Purification and characterization of 7beta-hydroxysteroid dehydrogenase from rabbit liver microsomes (2004), J. Steroid Biochem. Mol. Biol., 91, 185-190.
[Liu 2011] Liu, L.; Aigner, A.; Schmid, R.D. Identification, cloning, heterologous expression, and characterization of a NADPH-dependent 7beta-hydroxysteroid dehydrogenase from Collinsella aerofaciens (2011), Appl. Microbiol. Biotechnol., 90, 127-135.
[Eggert 2014] Eggert, T.; Bakonyi, D.; Hummel, W. Enzymatic routes for the synthesis of ursodeoxycholic acid (2014), J. Biotechnol., 191, 11-21.
[Lee 2013] Lee, J.Y.; Arai, H.; Nakamura, Y.; Fukiya, S.; Wada, M.; Yokota, A. Contribution of the 7beta-hydroxysteroid dehydrogenase from Ruminococcus gnavus N53 to ursodeoxycholic acid formation in the human colon (2013), J. Lipid Res., 54, 3062-3069.
[Savino 2016] Savino, S.; Ferrandi, E.E.; Forneris, F.; Rovida, S.; Riva, S.; Monti, D.; Mattevi, A. Structural and biochemical insights into 7beta-hydroxysteroid dehydrogenase stereoselectivity (2016), Proteins, 84, 859-865.
[Wang 2017] Wang, R.; Wu, J.; Jin, D.K.; Chen, Y.; Lv, Z.; Chen, Q.; Miao, Q.; Huo, X.; Wang, F. Structure of NADP+-bound 7beta-hydroxysteroid dehydrogenase reveals two cofactor-binding modes (2017), Acta Crystallogr. Sect. F, 73, 246-252 .
[Zhang 2019] Zhang, X.; Fan, D.; Hua, X.; Zhang, T. Large-scale production of ursodeoxycholic acid from chenodeoxycholic acid by engineering 7alpha- and 7beta-hydroxysteroid dehydrogenase (2019), Bioprocess Biosyst. Eng., 42, 1537-1545 .
[Zheng 2017] Zheng, M.M.; Chen, K.C.; Wang, R.F.; Li, H.; Li, C.X.; Xu, J.H. Engineering 7beta-hydroxysteroid dehydrogenase for enhanced ursodeoxycholic acid production by multiobjective directed evolution (2017), J. Agric. Food Chem., 65, 1178-1185 .